Curated chemical-gene interactions, Comparative Toxicogenomics Database
Organism: Homo sapiens

The compound results in decreased activity of protein:
- CYP1A2 (PMID 28119166)

Interactions in context:
- the compound inhibits the reaction [CYP1A2 protein results in increased metabolism of Phenacetin] (PMID 28119166)
- CYP1A2 protein affects the metabolism of the compound (PMID 2655891)
- CYP1A2 results in increased activity of the compound (PMID 11166912)
- CYP2S1 protein results in increased reduction of the compound analog (PMID 23682735)
- MPO protein affects the metabolism of the compound (PMID 9288889)
- NAT1 protein results in increased acetylation of the compound (PMID 15627487, 15796204, 16003948)
- NAT1 protein results in increased metabolism of the compound (PMID 30358977, 33136180)
- NAT2 protein polymorphism results in increased acetylation of the compound (PMID 14722254)
- NAT2 protein results in increased acetylation of the compound (PMID 12222688, 14722254)
- NAT2 protein results in increased metabolism of the compound (PMID 30358977)

Compound: 2-aminofluorene (MeSH C012177)
